vps18 (ZFIN:ZDB-GENE-020419-33)
GO-CAM causal activity model. Organism: Danio rerio.

Annotated activities:
- vps18 acts causally upstream of or within pigment granule maturation [PMID 16000385]
- vps18 acts causally upstream of or within bile acid and bile salt transport [PMID 16000385]
- vps18 acts causally upstream of or within notochord cell vacuolation [PMID 23460678]
- vps18 acts causally upstream of or within eye pigmentation [PMID 16827750]
- vps18 acts causally upstream of or within endosome to lysosome transport [PMID 16000385]
- vps18 acts causally upstream of or within apical protein localization [PMID 16000385]
- vps18 acts causally upstream of or within optokinetic behavior [PMID 16827750]
- vps18 acts causally upstream of or within endosome to pigment granule transport [PMID 16000385]